Trihexosylceramide (cpd02885) in ModelSEED biochemistry

formula C37H66NO18R, charge 0, mass 829.0; SMILES *C(=O)N[C@@H](CO[C@@H]1O[C@H](CO)[C@@H](O[C@@H]2O[C@H](CO)[C@H](O[C@H]3O[C@H](CO)[C@H](O)[C@H](O)[C@H]3O)[C@H](O)[C@H]2O)[C@H](O)[C@H]1O)[C@H](O)/C=C/CCCCCCCCCCCCC

Synonyms: Burkitt's lymphoma antigen, bla-CD77; CTH; D-GALACTOSYL-14-D-GALACTOSYL-14-D-; D-Galactosyl-1,4-D-galactosyl-1,4-D-glucosylceramide; D-galactosyl-(1,4)-D-galactosyl-(1,4)-D-glucosylceramide; D-galactosyl-1,4-D-galactosyl-1,4-D-glucosylceramide; Gal-alpha1->4Gal-beta1->4Glc-beta1->1'Cer; Gal-alpha1->4LacCer

KEGG C04737; MetaCyc D-GALACTOSYL-14-D-GALACTOSYL-14-D-; ChEBI 18313

Formed in:
- UDP-galactose + LacCer <=> UDP + H+ + Trihexosylceramide (rxn02491, EC 2.4.1.228)
- UDP-galactose + Lactosyl-Ceramides <=> UDP + H+ + Trihexosylceramide (rxn17579, EC 2.4.1.228)
- Lactosyl-Ceramides + UDP-D-galactopyranose <=> UDP + H+ + Trihexosylceramide (rxn46504, EC 2.4.1.228)
- LacCer + UDP-D-galactopyranose <=> UDP + H+ + Trihexosylceramide (rxn48719)
Consumed in:
- H2O + Trihexosylceramide <=> LacCer + Galactose (rxn02583, EC 3.2.1.22)
- N-Acetyl-D-chondrosamine + Trihexosylceramide <=> H2O + Globoside (rxn02922, EC 3.2.1.52)
- UDP-N-acetyl-D-galactosamine + Trihexosylceramide <=> UDP + H+ + Globoside (rxn03905, EC 2.4.1.79)
- H2O + Trihexosylceramide <=> Galactose + LacCer (rxn11988, EC 3.2.1.22, 3.2.1.47)
- H2O + Trihexosylceramide <=> beta D-Galactose + LacCer (rxn15415, EC 3.2.1.22)
- H2O + Trihexosylceramide <=> alpha-D-Galactose + LacCer (rxn15416, EC 3.2.1.22)
- Trihexosylceramide + N-Acetyl-beta-D-galactosamine <=> H2O + Globoside (rxn15451, EC 3.2.1.52)
- H2O + Trihexosylceramide <=> Galactose + Lactosyl-Ceramides (rxn42968, EC 3.2.1.47)
- Trihexosylceramide + UDP-GalNAc <=> UDP + H+ + Globoside (rxn44647, EC 2.4.1.79)